MNXR133706: N-acyl-aliphatic-L-amino acid amidohydrolase

Reaction: H(+) + acetate + L-serine = N-Acetyl-DL-serine + H2O
Mass and charge balanced.
Compounds:
- H(+) (MNXM1; mnx:PROTON), H, charge 1, SMILES [H+]
- acetate (MNXM26; chebi:30089), C2H3O2, charge -1, SMILES CC(=O)[O-]
- L-serine (MNXM737787; chebi:33384), C3H7NO3, charge 0, SMILES [NH3+][C@@H](CO)C(=O)[O-]
- N-Acetyl-DL-serine (MNXM739025; chebi:170015), C5H9NO4, charge 0, SMILES CC(=O)NC(CO)C(=O)O
- H2O (WATER; mnx:WATER), H2O, charge 0, SMILES [H]O[H]
EC numbers: 3.5.1.14 (N-acyl-aliphatic-L-amino acid amidohydrolase)

The same reaction in each source database:
- SABIO-RK 8128: H2O + N-Acetyl-L-serine = L-Serine + Acetate
